# Aldehyde oxidase 1 (gene AOX1, UniProt P80456, HMDBP12345); also called Azaheterocycle hydroxylase 1, Retinal oxidase, Retinoic acid synthase

Organism: Oryctolagus cuniculus
EC: 1.2.3.1, 1.2.3.9, 1.17.3.-, 1.2.3.8
Specific function: Oxidase with broad substrate specificity, oxidizing aromatic azaheterocycles, such as N1-methylnicotinamide, N-methylphthalazinium and phthalazine, as well as aldehydes, such as benzaldehyde, retinal, pyridoxal, and vanillin. Plays a key role in the metabolism of xenobiotics and drugs containing aromatic azaheterocyclic substituents. Participates in the bioactivation of prodrugs such as famciclovir, catalyzing the oxidation step from 6-deoxypenciclovir to penciclovir, which is a potent antiviral agent. Is probably involved in the regulation of reactive oxygen species homeostasis. May be a prominent source of superoxide generation via the one-electron reduction of molecular oxygen. Also may catalyze nitric oxide (NO) production via the reduction of nitrite to NO with NADH or aldehyde as electron donor. May play a role in adipogenesis. Cannot use hypoxanthine and all-trans-retinol as substrate.
Domains: Ald_Xan_dh_C (PF01315), Ald_Xan_dh_C2 (PF02738), CO_deh_flav_C (PF03450), FAD_binding_5 (PF00941), Fer2 (PF00111), Fer2_2 (PF01799)

## Associated metabolites
6-Deoxypenciclovir; Phthalazine

## Pathways
Drug metabolism - cytochrome P450 (map00982); JAK-STAT signaling pathway (map04630); Nicotinate and nicotinamide metabolism (map00760); Retinol metabolism (map00830); Tryptophan metabolism (map00380); Tyrosine metabolism (map00350); Valine, leucine and isoleucine degradation (map00280); Vitamin B6 metabolism (map00750)

## Gene Ontology
Biological process: drug metabolic process
Cellular component: cytosol
Molecular function: heptaldehyde:oxygen oxidoreductase activity; geranial:oxygen oxidoreductase activity; retinal oxidase activity; FAD binding; electron carrier activity; NAD binding; protein homodimerization activity; flavin adenine dinucleotide binding; iron ion binding; aldehyde oxidase activity; 2 iron, 2 sulfur cluster binding; molybdopterin cofactor binding

## References
PMID 9224775, PMID 23263164, PMID 10190983, PMID 7556219, PMID 8305467